Valproic acid
KEGG compound C07185
Also called: 2-Propylpentanoic acid

[Properties]
- Formula: C8H16O2
- Exact mass: 144.1150
- Mol weight: 144.21

[Reactions]
- Valproic acid <=> 2-n-Propyl-4-pentenoic acid (R08324, EC 1.14.14.-)
- Valproic acid + NADPH + H+ + Oxygen <=> 4-Hydroxyvalproic acid + NADP+ + H2O (R08325, EC 1.14.14.-)
- Valproic acid + NADPH + H+ + Oxygen <=> 5-Hydroxyvalproic acid + NADP+ + H2O (R08326, EC 1.14.14.-)
- Valproic acid + NADPH + H+ + Oxygen <=> 3-Hydroxyvalproic acid + NADP+ + H2O (R08327, EC 1.14.14.-)
- Valproic acid <=> 2-n-Propyl-2-pentenoic acid (R08336)
- Valproic acid <=> 2-n-Propyl-3-pentenoic acid (R08337)

[Pathways]
- Drug metabolism - cytochrome P450 (map00982)
- Bile secretion (map04976)

[Classification]
- Lipids > FA  Fatty acyls > FA01 Fatty Acids and Conjugates > FA0102 Branched fatty acids

[Comment]
- Same as: D00399

[Cross-references]
- CAS: 99-66-1
- PubChem: 9394
- ChEBI: 39867
- LIPIDMAPS: LMFA01020291
- PDB-CCD: 2PP[PDBj]
- J-GLOBAL: J4.972G
